Polypeptide chain elongation in Rickettsia bellii (strain OSU 85-389)

Class: Protein biosynthesis

Member: Elongation factor P, gene efp (A1I_03795), UniProt A8GW85
  Location: Cytoplasm
  Function: Involved in peptide bond synthesis. Stimulates efficient translation and peptide-bond synthesis on native or reconstituted 70S ribosomes in vitro. Probably functions indirectly by altering the affinity of the ribosome for aminoacyl-tRNA, thus increasing their reactivity as acceptors for peptidyl transferase.
  Evidence for the pathway: by sequence model
